Iron metabolism in placenta
Bos taurus pathway, WikiPathways WP2908
This pathway was inferred from Homo sapiens pathway WP2007 with a 96.0% conversion rate.
Classified as: iron homeostasis pathway; iron transport pathway

During pregnancy, iron is transported from mother to fetus across the placenta. Iron is essential for many biological processes, including the transfer of oxygen in blood, but it can also be toxic. Elaborate and elegant mechanisms have evolved to make sure that the potential for oxidative damage is minimized. This description of Iron pathway through the placenta, and its regulation is purposed to understand the effect of Iron deficiency or Iron overload of the mother on the fetus.

How the pathway is wired:
- TF binds TFRC
- TF binds TFR2
- TFRC is linked to STEAP3
- TFRC -> TF
- clathrin-coated early endosome -> late endosome
- late endosome => lysosome
- FeII [late endosome] is linked to H+
- FeII => FeII
- FeII => mitochondrion
- cell -> maternal liver (dashed line)
- maternal liver -| TF
- FeIII => FeIII
- FeIII [late endosome] => FeII [late endosome]
- TFRC RNA => TFRC
- TF => foetal liver

Also drawn, without a connecting line: FeIII; HAMP; TF; FeIII [clathrin-coated early endosome]; STEAP3 [clathrin-coated early endosome]; TFRC [late endosome]; TF [late endosome]; TF [clathrin-coated early endosome]; TFRC [clathrin-coated early endosome]; STEAP3 [late endosome]; SLC11A2 (LOC112441543) [late endosome]; MCOLN1 [late endosome]; SLC11A2 (LOC112441543) [lysosome]; MCOLN1 [lysosome]; SLC40A1; HEPHL1

Members (11): TF, TFRC, STEAP3, SLC40A1, HEPHL1, HAMP, ACO1, IREB2, LOC112441543, MCOLN1, TFR2

Compounds: FeIII, FeII

Diagram labels: signal ?; pH 6-7; pH 5-6; Apical; basolateral; Ferritin; transporter ?; FeII; unknown interactions; stimulate
Notes on components:
- TFRC: Transferrin receptor
- TFR2: Transferrin receptor
Literature for components:
- STEAP3: PMID 16227996
- SLC40A1: PMID 12547239
- HEPHL1: PMID 16274220, 20685892
- HAMP: PMID 21543532
- HAMP: PMID 21346250, 19528880
- ACO1: PMID 9950149, 21566147
- TFRC: PMID 2227617
- TFRC: PMID 21699959
- MCOLN1: PMID 18794901
- SLC11A2 (LOC112441543): PMID 9242408, 12547239
- TFR2: PMID 19682329
- TF: PMID 3218790, 12949720
References:
- Gambling L et al. (2011) Fetal regulation of iron transport during pregnancy. Am J Clin Nutr. PMID 21543532
- Hower V et al. (2009) A general map of iron metabolism and tissue-specific subnetworks. Mol Biosyst. PMID 19381358
- Hudson DM et al. (2008) Neither human hephaestin nor ceruloplasmin forms a stable complex with transferrin. J Cell Biochem. PMID 18022819
- Zoller H et al. (2002) Mechanisms of iron mediated regulation of the duodenal iron transporters divalent metal transporter 1 and ferroportin 1. Blood Cells Mol Dis. PMID 12547239
- Baraibar MA et al. (2010) Unraveling of the E-helices and disruption of 4-fold pores are associated with iron mishandling in a mutant ferritin causing neurodegeneration. J Biol Chem. PMID 19923220
- Macara IG et al. (1972) The formation of ferritin from apoferritin. Kinetics and mechanism of iron uptake. Biochem J. PMID 5075227
- Bou-Abdallah F et al. (2004) The putative "nucleation site" in human H-chain ferritin is not required for mineralization of the iron core. Biochemistry. PMID 15065877
- Bou-Abdallah F et al. (2005) Unique iron binding and oxidation properties of human mitochondrial ferritin: a comparative analysis with Human H-chain ferritin. J Mol Biol. PMID 15755449
- Ohgami RS et al. (2005) Identification of a ferrireductase required for efficient transferrin-dependent iron uptake in erythroid cells. Nat Genet. PMID 16227996
- Griffiths TA et al. (2005) Recombinant expression and functional characterization of human hephaestin: a multicopper oxidase with ferroxidase activity. Biochemistry. PMID 16274220
- Chen H et al. (2010) Identification of zyklopen, a new member of the vertebrate multicopper ferroxidase family, and characterization in rodents and human cells. J Nutr. PMID 20685892
- Ganz T (2011) Hepcidin and iron regulation, 10 years later. Blood. PMID 21346250
- Anderson GJ et al. (2009) Iron absorption and metabolism. Curr Opin Gastroenterol. PMID 19528880
- Georgieff MK et al. (1999) Increased placental iron regulatory protein-1 expression in diabetic pregnancies complicated by fetal iron deficiency. Placenta. PMID 9950149
- Stys A et al. (2011) Iron regulatory protein 1 outcompetes iron regulatory protein 2 in regulating cellular iron homeostasis in response to nitric oxide. J Biol Chem. PMID 21566147
- Bergamaschi G et al. (1990) Transferrin receptor expression in the human placenta. Haematologica. PMID 2227617
- Steere AN et al. (2011) Kinetics of iron release from transferrin bound to the transferrin receptor at endosomal pH. Biochim Biophys Acta. PMID 21699959
- Dong XP et al. (2008) The type IV mucolipidosis-associated protein TRPML1 is an endolysosomal iron release channel. Nature. PMID 18794901
- Gunshin H et al. (1997) Cloning and characterization of a mammalian proton-coupled metal-ion transporter. Nature. PMID 9242408
- Chen J et al. (2009) Transferrin-directed internalization and cycling of transferrin receptor 2. Traffic. PMID 19682329
- Dezier JF et al. (1988) [The coefficient of saturation of iron in transferrin]. Ann Biol Clin (Paris). PMID 3218790
- Zoller H et al. (2003) Duodenal cytochrome b and hephaestin expression in patients with iron deficiency and hemochromatosis. Gastroenterology. PMID 12949720
- Habtemichael EN et al. (2011) Kinetic evidence that Glut4 follows different endocytic pathways than the receptors for transferrin and alpha2-macroglobulin. J Biol Chem. PMID 21252237
- Mandò C et al. (2011) Transferrin receptor gene and protein expression and localization in human IUGR and normal term placentas. Placenta. PMID 21036394
- Puri C (2009) Loss of myosin VI no insert isoform (NoI) induces a defect in clathrin-mediated endocytosis and leads to caveolar endocytosis of transferrin receptor. J Biol Chem. PMID 19840950
- Callus BA et al. (1996) Effects of overexpression of the transferrin receptor on the rates of transferrin recycling and uptake of non-transferrin-bound iron. Eur J Biochem. PMID 8681959